MNXR200882: reaction in the MetaNetX namespace

Reaction: (1R,3R,6S,7E,10S,12R)-17-hydroxy-3,10,12-trimethyl-16-oxatricyclo[12.2.1.0(1,6)]heptadeca-4,7,14(17)-triene-9,13,15-trione (MNXM1129095) = (2R,4S,6E,8E,10E)-1-(4-hydroxy-5-methylidene-2-oxo-2,5-dihydrofuran-3-yl)-2,4-dimethyldodeca-6,8,10-triene-1,5-dione (MNXM1129097)
Mass and charge balanced.

The same reaction in each source database:
- Rhea 67284: (2R,4S,6E,8E,10E)-1-(4-hydroxy-5-methylidene-2-oxo-2,5-dihydrofuran-3-yl)-2,4-dimethyldodeca-6,8,10-triene-1,5-dione = (1R,3R,6S,7E,10S,12R)-17-hydroxy-3,10,12-trimethyl-16-oxatricyclo[12.2.1.0(1,6)]heptadeca-4,7,14(17)-triene-9,13,15-trione
